Casini2022 - Methanothermobacter marburgensis Marburg (BioModels MODEL2211290003): Amino Acids (Lysine, Homoserine)
Organism: Methanothermobacter marburgensis str. Marburg
2 reactions and 2 genes.

1. Aspartokinase, aspartate kinase (ASPK), EC 2.7.2.4
   L-Aspartate + ATP → 4-Phospho-L-aspartate + ADP  (cytosol)
   Genes: ISG34_05890
   KEGG R00480

2. Aspartate-semialdehyde dehydrogenase (ASAD), EC 1.2.1.11
   4-Phospho-L-aspartate + Intracellular proton, H+_c + NADPH ⇌ L-Aspartate 4-semialdehyde + NADP+, coenzyme II + Phosphate  (cytosol)
   Genes: ISG34_05875
   KEGG R02291

Genes: ISG34_05890, ISG34_05875